STAC3 (SH3 and cysteine rich domain 3)
Signalling relations curated in SPIKE. Organism: Homo sapiens.

- Interacts with: ZCCHC10 (IP) [PMID 16189514]; STAC3 (Y2H) [PMID 16189514]; STAC3 (Y2H) [PMID 16189514]; PPARA (IP) [PMID 16189514]